Organism: Streptococcus agalactiae serotype III (strain NEM316)

Sub-pathway: D-ribose 5-phosphate from beta-D-ribopyranose
Step 1 of 2: D-ribose pyranase, gene rbsD (gbs0116), UniProt Q8E7N8, EC 5.4.99.62
  beta-D-ribopyranose = beta-D-ribofuranose [RHEA:25432]
  Location: Cytoplasm
  Function: Catalyzes the interconversion of beta-pyran and beta-furan forms of D-ribose.
  Evidence for the pathway: by sequence model

Pathway: D-ribose degradation (carbohydrate metabolism) in Streptococcus agalactiae serotype III (strain NEM316).
